Possible Homo sapiens genes, matched automatically to the figure's text: AMD1, NPR2, PLA2G15, ACSS2, ACCS, KLK15, SPINK1, ZFP36L1, ETF1, TFAP2C, ZFP36L2, TF

Caption: Biosynthetic and signal transduction pathways of ethylene. mtnK, 5-methylthioribose kinase; AMD1, S-adenosylmethionine decarboxylase; TAT, tyrosine aminotransferase. The heat map shows the expression profile of DEGs. Green represents down-regulation and red represents up-regulation. This point indicates the change in compound content in R. chrysanthum under UV-B radiation, with red dots being up-regulated and green dots being down-regulated
Paper: Integrating Transcriptomics and Metabolomics to Comprehensively Analyze Phytohormone Regulatory Mechanisms in Rhododendron chrysanthum Pall. Under UV-B Radiation. Wang Yu, et al. Int J Mol Sci. 2025 Feb;26(4). PMC11855671, F8
Pathway figure: Biosynthetic and signal transduction pathways of ethylene
